Reaction: H+ + L-Tyrosine + NADPH + O2 <-> H2O + NADP+ + N-Hydroxy-L-tyrosine (SABIO-RK)

Sorghum bicolor: tyrosine N-monooxygenase (EC 1.14.14.36), CYP79A1 (Q43135). Source: Cytochrome P-450TYR is a multifunctional heme-thiolate enzyme catalyzing the conversion of L-tyrosine to p-hydroxyphenylacetaldehyde oxime in the biosynthesis of the cyanogenic glucoside dhurrin in Sorghum bicolor (L.) Moench (PMID 7876084).
  O2 + H+ + L-Tyrosine + NADPH => H2O + NADP+ + N-Hydroxy-L-tyrosine; rate law Michaelis-Menten; pH 7.9, 30 °C; kcat 3.8 s^-1, concentration(L-Tyrosine) 0 to 0.00024 M, Km(L-Tyrosine) 0.00021 M, concentration(unknown compound) 2.6e-08 M, concentration(NADPH) 3.3e-06 M
  NADPH + L-Tyrosine + O2 + H+ => N-Hydroxy-L-tyrosine + H2O + NADP+; rate law Michaelis-Menten; pH 7.9, 30 °C; concentration(L-Tyrosine) 0 to 0.00024 M, concentration(unknown compound) 2.6e-08 M, kcat 3.3 s^-1, concentration(NADPH) 3.3e-06 M, concentration(NaCl) 0.015 M, Km(L-Tyrosine) 0.00014 M